A compound

Properties
  Formula: C22H24N2O10
  Exact mass: 476.1431
  Mol weight: 476.43

Reactions
  Oxytetracycline + NADPH + H+ + Oxygen <=> this compound + NADP+ + H2O (R11525, EC 1.14.13.231)

Pathways
  Tetracycline biosynthesis (map00253)

Classification
  Lipids > PK  Polyketides > PK07 Linear tetracyclines

This compound is 11a-Hydroxyoxytetracycline.
KEGG compound C21438

Cross-references
  PubChem: 329728061
